Type: protein
Organism: Homo sapiens

Curated causal relations that act on it:
PEX3 (Peroxisomal biogenesis factor 3) up-regulates the activity of [this protein] by binding.
  Evidence (PMID 15007061; in vitro): PEX3 is required for [this protein] to dock at peroxisomes, interacts specifically with the docking domain of [this protein], and is required for recruitment of the [this protein] docking domain to peroxisomes.

Regulated entity: PEX19
Identifier: P40855
Protein name: Peroxisomal biogenesis factor 19